hsa-miR-181c-5p
Mus musculus, miRTarBase

Content: experimentally tested microRNA to target interactions; genes are those of the organism named

Repressed targets with strong evidence (1):
- Tnf (tumor necrosis factor): Luciferase reporter assay, qRT-PCR, Western blot (site gaauaauacaguaucucagggc, uauuuauuugcuuaugaaugua); PMID 22950459

Weak evidence from HITS-CLIP聽, PMID 24038734 (2):
Ddit4, Unc5b
